Protein-with-sequence-TSAVLQSGFRK-NH2 (cpd27989) in ModelSEED biochemistry

Synonyms: a protein with sequence TSAVLQSGFRK-NH2

MetaCyc Protein-with-sequence-TSAVLQSGFRK-NH2

Consumed in:
- Protein-with-sequence-TSAVLQSGFRK-NH2 <=> Protein-with-sequence-SGFRK-NH2 + Protein-with-sequence-TSAVLQ (rxn21428, EC 3.4.22.69)
- H2O + Protein-with-sequence-TSAVLQSGFRK-NH2 <=> Protein-with-sequence-SGFRK-NH2 + Protein-with-sequence-TSAVLQ (rxn47098)